Androgen and Estrogen Metabolism (SMP0000068, PW000045)

Organism: Homo sapiens
Category: Metabolite Pathway / Metabolic

Steps
1. Dihydrotestosterone + NADP <=> Testosterone + NADPH + Hydrogen Ion; catalyst: 3-oxo-5-alpha-steroid 4-dehydrogenase 1 (SRD5A1); EC 1.3.1.22; in Endoplasmic Reticulum Membrane
2. Testosterone + Oxygen + Reduced flavoprotein => Water + 19-Hydroxytestosterone + Oxidized flavoprotein; catalyst: Cytochrome P450 19A1 (CYP19A1); EC 1.14.14.14; in Endoplasmic Reticulum Membrane
3. Oxygen + 19-Hydroxytestosterone + Reduced flavoprotein => 2 Water + Oxidized flavoprotein + 19-Oxotestosterone; catalyst: Cytochrome P450 19A1 (CYP19A1); EC 1.14.14.14; in Cytoplasm
4. Oxygen + 19-Oxotestosterone + Reduced flavoprotein => Estradiol + Formic acid + Oxidized flavoprotein; catalyst: Cytochrome P450 19A1 (CYP19A1); EC 1.14.14.14; in Cytoplasm
5. Estradiol + NADP <=> Estrone + NADPH; catalyst: Estradiol 17-beta-dehydrogenase 1 (HSD17B1); EC 1.1.1.62; in Cytoplasm
6. Estrone + Phosphoadenosine phosphosulfate => Adenosine 3',5'-diphosphate + Estrone sulfate; catalyst: Estrogen sulfotransferase (SULT1E1); EC 2.8.2.4; in Cytoplasm
7. Uridine diphosphate glucuronic acid + Estradiol => 17-β-Estradiol-3-glucuronide + Uridine 5'-diphosphate; catalyst: UDP-glucuronosyltransferase 2B11 (UGT2B11); EC 2.4.1.17; in Endoplasmic Reticulum Membrane
8. Testosterone => Testosterone glucuronide; catalyst: UDP-glucuronosyltransferase 2B17 (UGT2B17); EC 2.4.1.17; in Endoplasmic Reticulum Membrane
9. Testosterone + NAD <=> Androstenedione + Hydrogen Ion + NADH; catalyst: Testosterone 17-beta-dehydrogenase 3 (HSD17B3); EC 1.1.1.64; in Cytoplasm
10. Reduced flavoprotein + Oxygen + Androstenedione => Water + Oxidized flavoprotein + 19-Hydroxyandrost-4-ene-3,17-dione; catalyst: Cytochrome P450 19A1 (CYP19A1); EC 1.14.14.14; in Endoplasmic Reticulum
11. Oxygen + 19-Hydroxyandrost-4-ene-3,17-dione + Reduced flavoprotein => 19-Oxoandrost-4-ene-3,17-dione + 2 Water + Oxidized flavoprotein; catalyst: Cytochrome P450 19A1 (CYP19A1); EC 1.14.14.14; in Cytoplasm
12. Oxygen + 19-Oxoandrost-4-ene-3,17-dione + Reduced flavoprotein => Water + Formic acid + Oxidized flavoprotein + Estrone; catalyst: Cytochrome P450 19A1 (CYP19A1); EC 1.14.14.14; in Cytoplasm
13. 5b-Dihydrotestosterone + NADP <=> Hydrogen Ion + Testosterone + NADPH; catalyst: 3-oxo-5-beta-steroid 4-dehydrogenase (AKR1D1); EC 1.3.1.3; in Cytoplasm
14. 17a-Hydroxypregnenolone => Dehydroepiandrosterone; catalyst: Steroid 17-alpha-hydroxylase/17,20 lyase (CYP17A1); in Endoplasmic Reticulum Membrane
15. Dehydroepiandrosterone + Phosphoadenosine phosphosulfate => Adenosine 3',5'-diphosphate + Dehydroepiandrosterone sulfate; catalyst: Sulfotransferase family cytosolic 2B member 1 (SULT2B1); EC 2.8.2.2; in Cytoplasm
16. Water + Dehydroepiandrosterone sulfate => Sulfate + Dehydroepiandrosterone; catalyst: Steryl-sulfatase (STS); EC 3.1.6.2; in Endoplasmic Reticulum Membrane
17. Dehydroepiandrosterone + NAD => NADH + Androstenedione + Hydrogen Ion; catalyst: 3 beta-hydroxysteroid dehydrogenase/Delta 5-->4-isomerase type 1 (HSD3B1); in Endoplasmic Reticulum Membrane
18. NAD + 17a-Hydroxypregnenolone => NADH + 17-Hydroxyprogesterone + Hydrogen Ion; catalyst: 3 beta-hydroxysteroid dehydrogenase/Delta 5-->4-isomerase type 1 (HSD3B1); in Endoplasmic Reticulum Membrane
19. 17-Hydroxyprogesterone => Androstenedione; catalyst: Steroid 17-alpha-hydroxylase/17,20 lyase (CYP17A1); in Endoplasmic Reticulum Membrane

Linked pathways
Steroidogenesis (SMP0000130) via 17-Hydroxyprogesterone, 17a-Hydroxypregnenolone

Proteins
Sulfotransferase family cytosolic 2B member 1 (SULT2B1, O00204); Steryl-sulfatase (STS, P08842); UDP-glucuronosyltransferase 2B17 (UGT2B17, O75795); UDP-glucuronosyltransferase 2B11 (UGT2B11, O75310); 3-oxo-5-alpha-steroid 4-dehydrogenase 1 (SRD5A1, P18405); Estradiol 17-beta-dehydrogenase 1 (HSD17B1, P14061); Testosterone 17-beta-dehydrogenase 3 (HSD17B3, P37058); Estrogen sulfotransferase (SULT1E1, P49888); Reduced flavoprotein; Oxidized flavoprotein; Steroid 17-alpha-hydroxylase/17,20 lyase (CYP17A1, P05093); 3-oxo-5-beta-steroid 4-dehydrogenase (AKR1D1, P51857); Cytochrome P450 19A1 (CYP19A1, P11511); 3 beta-hydroxysteroid dehydrogenase/Delta 5-->4-isomerase type 1 (HSD3B1, P14060)

Metabolites
17-Hydroxyprogesterone; 17-β-Estradiol-3-glucuronide; 17a-Hydroxypregnenolone; 19-Hydroxyandrost-4-ene-3,17-dione; 19-Hydroxytestosterone; 19-Oxoandrost-4-ene-3,17-dione; 19-Oxotestosterone; 5b-Dihydrotestosterone; Adenosine 3',5'-diphosphate; Androstenedione; Dehydroepiandrosterone; Dehydroepiandrosterone sulfate; Dihydrotestosterone; Estradiol; Estrone; Estrone sulfate; Formic acid; Hydrogen Ion; NAD; NADH; NADP; NADPH; Oxygen; Phosphoadenosine phosphosulfate; Sulfate; Testosterone; Testosterone glucuronide; Uridine 5'-diphosphate; Uridine diphosphate glucuronic acid; Water

Summary
This pathway describes the inactivation and catabolism of male (androgen) and female (estrogen) hormones. Many steroid hormones are transformed by sulfatases, dehydrogenases and glucuronide transferases to enhance their solubility and to facilitate their elimination. Inactivation means to convert an active compound into an inactive compound. Peripheral inactivation, which is inactivation caused by outside enzymes such as liver enzymes for example, is needed to maintain a steady-state level of plasma. This means that if either of these hormones are to be “chemical signals”, their half-life in the bloodstream has to be limited so that a variation in secretion rate can be emulated in the plasma. A large part of inactivation/catabolism occurs in the liver, although a little bit of catabolic activity does happen in the kidneys. Inactive androgens and estrogens are mostly eliminated in the urine. For this to happen, androgen and estrogen need to be converted to compounds that are less hydrophobic so that they are more soluble at higher concentrations. In this pathway, the conversion to a hydrophilic compound is an oxidation of a 17b-hydroxyl group. These hormones are needed for sexual development in both males and females.

References
PMID 8613010, PMID 8185618, PMID 8530066, PMID 7779757, PMID 2973313, PMID 3390233, PMID 2848247, PMID 2846351, PMID 2779584, PMID 2330005, PMID 9675083, PMID 15489334, PMID 3025870, PMID 3500022, PMID 3274893